RRP43 (SGD:S000000631)
Organism: Saccharomyces cerevisiae S288C
Type: Gene Ontology causal activity model

Annotated activities:
- RRP43 acts in mRNA processing [mutant phenotype: PMID 27385342]
- RRP43 acts in nuclear-transcribed mRNA catabolic process [mutant phenotype: PMID 12364597]
- RRP43 acts in TRAMP-dependent tRNA surveillance pathway [direct assay: PMID 17643380]
- RRP43 acts in nuclear polyadenylation-dependent mRNA catabolic process [mutant phenotype: PMID 19369424]
- RRP43 has no recorded molecular function [no data found: GO_REF:0000015]
- RRP43 acts in exonucleolytic trimming to generate mature 3'-end of 5.8S rRNA from tricistronic rRNA transcript (SSU-rRNA, 5.8S rRNA, LSU-rRNA) [mutant phenotype: PMID 12364597]
- RRP43 acts in nuclear polyadenylation-dependent rRNA catabolic process [mutant phenotype: PMID 18940861]
Other statements:
- RRP43 (located in cytoplasm) [direct assay: PMID 9891085]
- RRP43 (located in nucleolus) [direct assay: PMID 9891085]
- RRP43 (located in nucleoplasm) [direct assay: PMID 9891085]
- RRP43 (part of cytoplasmic exosome (RNase complex)) [direct assay: PMID 19046973]
- RRP43 (part of nuclear exosome (RNase complex)) [direct assay: PMID 10465791]
- cytoplasmic exosome (RNase complex)
- exonucleolytic trimming to generate mature 3'-end of 5.8S rRNA from tricistronic rRNA transcript (SSU-rRNA, 5.8S rRNA, LSU-rRNA)
- nuclear exosome (RNase complex)